MNXR180835: phospholipid: diacylglycerol acyltransferase (18:1(9Z))

Reaction: 1,2-Diacyl-sn-glycerol (1,2-di-(9Z)-octadecenoyl, 18:1(9Z)/18:1(9Z)) (MNXM145565) + 1-Hexadecanoyl-2-(9Z-octadecenoyl)-sn-glycero-3-phosphate (MNXM739326) = Triacylglycerol (18:1(9Z)/18:1(9Z)/18:1(9Z)) (MNXM145932) + 1-hexadecanoyl-sn-glycerol 3-phosphate (MNXM732966)
Not balanced or not checked.
Compounds:
- 1,2-Diacyl-sn-glycerol (1,2-di-(9Z)-octadecenoyl, 18:1(9Z)/18:1(9Z)) (MNXM145565; biggM:12dgr1819Z1819Z)
- 1-Hexadecanoyl-2-(9Z-octadecenoyl)-sn-glycero-3-phosphate (MNXM739326; keggC:C13889), C37H71O8P, charge 0, SMILES CCCCCCCC/C=C\CCCCCCCC(=O)OC(COC(=O)CCCCCCCCCCCCCCC)COP(=O)(O)O
- Triacylglycerol (18:1(9Z)/18:1(9Z)/18:1(9Z)) (MNXM145932; biggM:tag1819Z1819Z1819Z)
- 1-hexadecanoyl-sn-glycerol 3-phosphate (MNXM732966; seedM:cpd15327)

The same reaction in each source database:
- ModelSEED rxn35080 (phospholipid: diacylglycerol acyltransferase (18:1(9Z)); R_PLDAGAT1819Z1819Z1819Z1): 1-Hexadecanoyl-2-(9Z-octadecenoyl)-sn-glycero-3-phosphate + 1,2-Diacyl-sn-glycerol (1,2-di-(9Z)-octadecenoyl, 18:1(9Z)/18:1(9Z)) = 1-hexadecanoyl-sn-glycerol 3-phosphate + Triacylglycerol (18:1(9Z)/18:1(9Z)/18:1(9Z))
